JACKSON-WEISS SYNDROME
Organism: Homo sapiens
Source: DisGeNet, disease

Members (2):
- FGFR1, FGFR2